Ortholog: Influenza A/B virus neuraminidase
KEGG ortholog K19392
Symbol: NA
EC: 3.2.1.18

Pathways
  Viral genome structure (map03230)
  Virion - Influenza virus (map03261)
  Influenza A (map05164)

Functional classification
  KEGG Orthology (KO) > Brite Hierarchies > Viral protein families > Viral proteins
  Enzymes > 3. Hydrolases > 3.2  Glycosylases > 3.2.1  Glycosidases, i.e. enzymes that hydrolyse O- and S-glycosyl compounds > 3.2.1.18  exo-alpha-sialidase
  Viral proteins > -ssRNA viruses > Influenza virus

Cross-references
  GO: 0004308
  CAZy: GH34

References
  Doyle TM et al. The universal epitope of influenza A viral neuraminidase fundamentally contributes to enzyme activity and viral replication. J Biol Chem 288:18283-9 (2013) PMID:23645684
